TSSK6 (testis-specific serine kinase 6)
Signalling relations curated in SPIKE. Organism: Homo sapiens.

Interacts with: HSPA1A (Y2H) [PMID 17145710]; HSP90AB1 (Y2H) [PMID 17145710]; HSPA8 (Y2H) [PMID 17145710]